A biochemical reaction

[Equation]
2'-N-Acetylparomamine + H2O <=> Paromamine + Acetate

[Compounds]
H2O (C00001, H2O)
Acetate (C00033, C2H4O2)
Paromamine (C01743, C12H25N3O7)
2'-N-Acetylparomamine (C17582, C14H27N3O8)

[Substrate-product pairs]
Paromamine / 2'-N-Acetylparomamine (RC00166)
Acetate / 2'-N-Acetylparomamine (RC00300)

[Pathways]
Neomycin, kanamycin and gentamicin biosynthesis (map00524)
Biosynthesis of secondary metabolites (map01110)

The reaction described above: 2'-N-acetylparomamine hydrolase (acetate-forming)
KEGG reaction R08895

[Enzymes]
2'-N-acetylparomamine deacetylase (EC 3.5.1.112)

[Orthologs]
2'-N-acetylparomamine deacetylase (btrD, K13551)
2'-N-acetylparomamine deacetylase / 2'''-acetyl-6'''-hydroxyneomycin deacetylase (neoL, K17078)

[Cross-references]
RHEA: 34034

[References]
Truman AW et al. Characterization of the enzyme BtrD from Bacillus circulans and revision of its functional assignment in the biosynthesis of butirosin. Angew Chem Int Ed Engl 46:1462-4 (2007) PMID:17226887
